Pathway figure: Epilepsy in the mTORopathies: opportunities for precision medicine
Paper: Epilepsy in the mTORopathies: opportunities for precision medicine. Patrick B Moloney, et al. Brain Commun. 2021;3(4):fcab222. PMC8495134, F1
Automatic matches of the figure's words to Homo sapiens gene names (unchecked): STRADA, PDK1, TSC2, TSC1, TBC1D7, PTEN, RHEB, MTOR, DEPDC5, NPRL3, NPRL2
Automatic matches of the figure's words to Mus musculus gene names (unchecked): Strada, Pdk1, Tsc2, Tsc1, Tbc1d7, Pten, Rheb, Mtor, Depdc5, Nprl3, Nprl2

Caption: The mTOR cascade and its regulators. Mechanistic target of rapamycin (mTOR) combines with protein binding partners to form mTOR complex 1 (mTORC1). The downstream substrates of mTORC1 signalling include ribosomal S6 kinase (S6K) and eukaryotic initiation factor 4E-binding protein-1 (4E-BP1). Rapamycin inhibits mTORC1 signalling by binding with FK506 binding protein 1 A 12 kDa (FKBP12). Three pathways converge to regulate mTORC1 signalling. Hamartin (TSC1), tuberin (TSC2) and TBC1 domain family member 7 (TBC1D7) form a protein complex that indirectly inhibits mTORC1 signalling via Ras homologue enriched in brain (Rheb). (A) Growth factors stimulate phosphoinositide 3-kinase (PI3K) to trigger phosphoinositide-dependent kinase 1 (PDK1) to phosphorylate and activate Akt. TSC2 is repressed by Akt activation, which has a disinhibitory effect on mTORC1 signalling. Phosphatase and tensin homologue (PTEN) is a negative regulator of the PI3K-Akt pathway. (B) The energy-sensing arm is regulated by the STE20-related kinase adaptor alpha (STRADα) and liver kinase B (LKB) complex. In response to depleted ATP, the STRADα/LKB complex inhibits mTORC1 signalling by activating TSC2 via phosphorylation of adenosine monophosphate-activated kinase (AMPK). (C) The amino acid-sensing pathway is regulated by GTPase-activating protein (GAP) activity towards Rags 1 complex (GATOR1). GATOR1 is composed of three subunits: Dishevelled, Egl-10, and Pleckstrin domain-containing protein 5 (DEPDC5); nitrogen permease regulator-like 2 and 3 (NPRL2, NPRL3). The GATOR2 complex inhibits GATOR1 in response to increasing amino acid levels, resulting in mTORC1 disinhibition, facilitating pathways for cell growth. When amino acid levels are low GATOR1 directly inhibits mTORC1 activity. The KICSTOR (KPTN, ITFG2, C12orf66 and SZT2-containing regulator of mTORC1) complex scaffolds GATOR1 to the lysosomal surface (adapted from Peter B. Crino’s review with permission from Springer Nature).
